Candidate Homo sapiens genes, from OCR of the figure and alias matching: ATF4, TGFB1, TGFBR1

Caption: CAFs secrete TGF-β1 to facilitate SMAD2/3 phosphorylation followed by the upregulation of ATF4. Activation of ATF4 enhances proliferation, migration, and stemness in pancreatic cancer. Specifically, ATF4 directly binds to the ABCC1 promoter region and transactivates ABCC1, resulting in gemcitabine resistance.
Paper: Cancer-associated fibroblasts-mediated ATF4 expression promotes malignancy and gemcitabine resistance in pancreatic cancer via the TGF-β1/SMAD2/3 pathway and ABCC1 transactivation. Lusheng Wei, et al. Cell Death Dis. 2021 Apr;12(4):334. PMC8007632, Fig. 7
Pathway figure: Cancer-associated fibroblasts-mediated ATF4 expression promotes malignancy and gemcitabine resistance in pancreatic cancer via the TGFB1/SMAD2/3 pathway and ABCC1 transactivation
